(Gal)2 (GlcNAc)4 (LFuc)1 (Man)3
KEGG glycan G04730

[Properties]
Mass: 1787.7
Composition: (Gal)2 (GlcNAc)4 (LFuc)1 (Man)3

[Cross-references]
CCSD
GlyTouCan: G15355XO
JCGGDB: JCGG-STR011160
